MNXR123091: tyrosine 3-monooxygenase

Reaction: (6R)-L-erythro-5,6,7,8-tetrahydrobiopterin (MNXM1364259) + tyramine (MNXM603) + O2 (MNXM735438) = dopamine (MNXM205) + (4aS,6R)-4a-hydroxy-L-erythro-5,6,7,8-tetrahydrobiopterin (MNXM31340)
Mass and charge balanced.
Compounds:
- (6R)-L-erythro-5,6,7,8-tetrahydrobiopterin (MNXM1364259; chebi:59560), C9H15N5O3, charge 0, SMILES C[C@H](O)[C@H](O)[C@H]1CNC2=C(N1)C(=O)NC(N)=N2
- tyramine (MNXM603; chebi:327995), C8H12NO, charge 1, SMILES [NH3+]CCC1=CC=C(O)C=C1
- O2 (MNXM735438; chebi:15379), O2, charge 0, SMILES O=O
- dopamine (MNXM205; chebi:59905), C8H12NO2, charge 1, SMILES [NH3+]CCC1=CC=C(O)C(O)=C1
- (4aS,6R)-4a-hydroxy-L-erythro-5,6,7,8-tetrahydrobiopterin (MNXM31340; chebi:15642), C9H15N5O4, charge 0, SMILES C[C@H](O)[C@H](O)[C@H]1CNC2=NC(N)=NC(=O)[C@]2(O)N1
EC numbers: 1.14.16.2 (tyrosine 3-monooxygenase)

The same reaction in each source database:
- MetaCyc RXN-9978: tyramine + (6R)-L-erythro-5,6,7,8-tetrahydrobiopterin + dioxygen => dopamine + 4a-hydroxy-L-erythro-5,6,7,8-tetrahydrobiopterin
